Caption: α-Synuclein and the modulation of lipid signaling. α-Synuclein is able to intervene lipid signaling by the modulation of phospholipase activities. The α-synuclein -induced impairment of cPLA2 and iPLA2 signaling triggers an imbalance in the AA/DHA ratio that finally could affect the balance of inflammation and resolution processes. Calcium signaling and ERK 1/2 activation are modulated by α-synuclein through PLC pathway impairment. α-Synuclein intervention in PLD signaling impacts on diverse cellular functions as vesicular trafficking, membrane curvature, and membrane protein targeting, lysosomal activity and PA-dependent signaling. AA, arachidonic acid; DHA, docosahexaenoic acid; PA, phosphatidic acid; cPLA2, calcium-sensitive cytosolic phospholipase A2; iPLA2, calcium-independent phospholipase A2; PLC, phospholipase C; PLD, phospholipase D.
Paper: Lipids at the Crossroad of α-Synuclein Function and Dysfunction: Biological and Pathological Implications. Natalia P. Alza, et al. Front Cell Neurosci. 2019;13:175. PMC6504812, F3
Pathway figure: Alpha-Synuclein and the modulation of lipid signaling
